The Mannosyl Transferase (MptB) Family (TC 9.B.225)

Transporter Classification Database family. Class 9: Incompletely Characterized Transport Systems; subclass 9.B: Putative transport proteins. Superfamily: Glycosyl/Acyl Transferase (GAT) Superfamily.

The Mannosyl Transferase (MptB) Family The MtpB (formerly the DUF2029) family consists of many proteins which are sometimes annotated as DUF2029 or as mannosyltransferases. MtpB of Corynebacterium glutamicum has been characterized (Rainczuk et al. 2012). These proteins show weak similarity with members of the glycosyltransferase (GT39) family (TC# 9.B.142). These two families may be related. It is not known if these transferases transport their carbohydrate substrates across the membrane.